# T-box transcription factor T
Class: protein
Family: T-box transcription factors
Genes: human TBXT; mouse T; rat Tbxt

Ligands:
- compound 10 [PMID: 39952925] (inhibitor, inhibition; pKd 5.1; human; PMID 39952925)